SynGO synapse annotation of Rps16
Organism: Mus musculus
Type: Gene Ontology causal activity model
Rationale: Suppl. Table S1 row 3500. Experimental description: "In-depth protein profiling of the postsynaptic density from mouse hippocampus using data-independent acquisition proteomics."

Annotated activities:
1. activity of Rps16 [cell fractionation, mass spectrometry: PMID 25211037]
   occurs in: synapse (part of hippocampal formation) [PMID 25211037]

Gene products: Rps16